Reaction: H(+) (MNXM1) + NADPH (MNXM738702) + a (3R)-2'-hydroxyisoflavanone (MNXM742326) = NADP(+) (MNXM5) + a (3R,4R)-4,2'-dihydroxyisoflavan (MNXM742325)
Mass and charge balanced.
Compounds:
- H(+) (MNXM1; mnx:PROTON), H, charge 1, SMILES [H+]
- NADPH (MNXM738702; chebi:57783), C21H26N7O17P3, charge -4, SMILES NC(=O)C1=CN([C@@H]2O[C@H](COP(=O)([O-])OP(=O)([O-])OC[C@H]3O[C@@H](N4C=NC5=C4N=CN=C5N)[C@H](OP(=O)([O-])[O-])[C@@H]3O)[C@@H](O)[C@H]2O)C=CC1
- a (3R)-2'-hydroxyisoflavanone (MNXM742326; chebi:140183), C15H2O3*10, charge 0, SMILES [*]C1=C([*])C(O)=C([C@@]2([*])C(=O)C3=C(OC2[*])C([*])=C([*])C([*])=C3[*])C([*])=C1[*]
- NADP(+) (MNXM5; chebi:58349), C21H25N7O17P3, charge -3, SMILES NC(=O)C1=CC=C[N+]([C@@H]2O[C@H](COP(=O)([O-])OP(=O)([O-])OC[C@H]3O[C@@H](N4C=NC5=C4N=CN=C5N)[C@H](OP(=O)([O-])[O-])[C@@H]3O)[C@@H](O)[C@H]2O)=C1
- a (3R,4R)-4,2'-dihydroxyisoflavan (MNXM742325; chebi:140181), C15H4O3*10, charge 0, SMILES [*]C1=C([*])C(O)=C([C@]2([*])C([*])OC3=C(C([*])=C([*])C([*])=C3[*])[C@@H]2O)C([*])=C1[*]

The same reaction in each source database:
- Rhea: a (3R,4R)-4,2'-dihydroxyisoflavan + NADP(+) = a (3R)-2'-hydroxyisoflavanone + NADPH + H(+)

Names: (3R)-2'-hydroxyisoflavanone reductase
EC numbers: 1.1.1.348 ((3R)-2'-hydroxyisoflavanone reductase)
Source identifiers: Rhea 56284
MetaNetX MNXR170683
